Reaction: D-glucose + (R)-littorine = (R)-3-phenyllactyl-beta-D-glucose + tropine
Mass and charge balanced.
Compounds:
- D-glucose (MNXM1364061; chebi:4167), C6H12O6, charge 0, SMILES OC[C@H]1OC(O)[C@H](O)[C@@H](O)[C@@H]1O
- (R)-littorine (MNXM5812; chebi:234341), C17H24NO3, charge 1, SMILES C[NH+]1[C@@H]2CC[C@H]1C[C@@H](OC(=O)[C@H](O)CC1=CC=CC=C1)C2
- (R)-3-phenyllactyl-beta-D-glucose (MNXM1413281; chebi:234340), C15H20O8, charge 0, SMILES O=C(O[C@@H]1O[C@H](CO)[C@@H](O)[C@H](O)[C@H]1O)[C@H](O)CC1=CC=CC=C1
- tropine (MNXM733338; chebi:57554), C8H16NO, charge 1, SMILES C[NH+]1[C@@H]2CC[C@H]1C[C@@H](O)C2

The same reaction in each source database:
- MetaCyc: tropine + (R)-3-(phenyl)lactate glucoside => littorine + D-glucopyranose

Names: tropine acyltransferase
EC numbers: 2.3.1.185 (tropine acyltransferase)
Source identifiers: MetaCyc RXN-8254
MetaNetX MNXR198005
